EC 4.1.2.52, 4-hydroxy-2-oxoheptanedioate aldolase (SABIO-RK enzyme)
Other names: 4-hydroxy-2-oxoheptanedioate succinate-semialdehyde-lyase (pyruvate-forming); 2,4-dihydroxyhept-2-enedioate aldolase; HHED aldolase; 4-hydroxy-2-ketoheptanedioate aldolase; HKHD aldolase; 4-hydroxy-2-oxoheptanedioate succinate semialdehyde lyase (pyruvate-forming)
Class: Lyases > Carbon-carbon lyases > Aldehyde-lyases

Reactions measured:
- Pyruvate + Acetaldehyde <-> 4-Hydroxy-2-oxopentanoate
- Pyruvate + Propanal <-> 4-Hydroxy-2-oxohexanoate
- 3-Deoxy-D-manno-octulosonate <-> Pyruvate + D-Arabinose
- Oxaloacetate <-> Pyruvate + CO2